MNXR203897: reaction in the MetaNetX namespace

Reaction: 2,4-dihydroxyhept-2-enedioic acid = 2-hydroxyhepta-2,4-dienedioic acid + H2O
Mass and charge balanced.
Compounds:
- 2,4-dihydroxyhept-2-enedioic acid (MNXM1371235; chebi:915), C7H10O6, charge 0, SMILES O=C(O)CCC(O)C=C(O)C(=O)O
- 2-hydroxyhepta-2,4-dienedioic acid (MNXM727971; chebi:1162), C7H8O5, charge 0, SMILES O=C(O)C/C=C/C=C(\O)C(=O)O
- H2O (WATER; mnx:WATER), H2O, charge 0, SMILES [H]O[H]

The same reaction in each source database:
- VMH 2HH24DDH1: Water + 2-Hydroxyhepta-2-4-dienedioate => 2,4-Dihydroxyhept-2-enedioate
